Reaction: Reduced acceptor + [Enzyme]-S-sulfanylcysteine + Adenylyl-[sulfur-carrier protein] = AMP + C-terminal N-glycylaminoethanethioic S-acid residue + Acceptor + [Enzyme]-cysteine
Not balanced or not checked.
Compounds:
- Reduced acceptor (MNXM1102419; keggC:C00030)
- [Enzyme]-S-sulfanylcysteine (MNXM3891; keggC:C15812), C4H6N2O2S2*2, charge 0, SMILES [*]NC(=O)[C@H](CSS)NC([*])=O
- Adenylyl-[sulfur-carrier protein] (MNXM7140; keggC:C15813), C14H19N7O9P*, charge 0, SMILES [*]NCC(=O)NCC(=O)OP(=O)(O)OC[C@H]1O[C@@H](N2C=NC3=C2N=CN=C3N)[C@H](O)[C@@H]1O
- AMP (MNXM728294; chebi:456215), C10H12N5O7P, charge -2, SMILES NC1=NC=NC2=C1N=CN2[C@@H]1O[C@H](COP(=O)([O-])[O-])[C@@H](O)[C@H]1O
- C-terminal N-glycylaminoethanethioic S-acid residue (MNXM730270; chebi:90619), C4H7N2O2S*, charge 0, SMILES [*]NCC(=O)NCC(=O)S
- Acceptor (MNXM8975; keggC:C00028)
- [Enzyme]-cysteine (MNXM96100; keggC:C15811), C4H6N2O2S*2, charge 0, SMILES [*]NC(=O)[C@H](CS)NC([*])=O

The same reaction in each source database:
- KEGG: [Enzyme]-S-sulfanylcysteine + Adenylyl-[sulfur-carrier protein] + Reduced acceptor <=> AMP + Thiocarboxy-[sulfur-carrier protein] + [Enzyme]-cysteine + Acceptor

Names: [enzyme]-S-sulfanyl-L-cysteine:adenylyl-[sulfur-carrier protein] sulfurtransferase; molybdopterin synthase sulfurtransferase; tRNA uracil 4-sulfurtransferase
EC numbers: 2.8.1.11 (molybdopterin synthase sulfurtransferase); 2.8.1.4 (tRNA uracil 4-sulfurtransferase)
Source identifiers: KEGG R07461
MetaNetX MNXR111095
